Organism: Rattus norvegicus
Source: UbiBrowser, known E3 ligase substrates

Substrates (2):
- Cdkn1b (cyclin-dependent kinase inhibitor 1B): PMID 22199232
- Psmd9 (proteasome 26S subunit, non-ATPase 9): PMID 22199232

E3 family: F-box
E3 ubiquitin ligase: Skp2 (S-phase kinase associated protein 2)
